Proteinase-activated receptor 1
Homo sapiens, CORUM

Thrombin activates endothelial cell signaling by cleaving the protease-activated receptor-1 (PAR1) (PMID: 17376866).

Synonyms: F2R homodimer, PAR1 homodimer
Functions: inflammatory response; G protein-coupled receptor signaling pathway; thrombin-activated receptor signaling pathway
Drugs: Protease-activated receptor 1 (PAR1) is expressed in human platelets and can be activated by low concentrations of thrombin. Vorapaxar, a selective antagonist of PAR1, inhibits thrombin-induced calcium mobilization in human platelet, which is associated with an increased risk of bleeding (PMID: 39130626).
Cell line: HEK293T cells
Purification: bioluminescence resonance energy transfer
Reference: PMID 17376866

Subunits (1):
- F2R (coagulation factor II thrombin receptor): Proteinase-activated receptor 1; 2 copies
